LINC01876 (Homo sapiens): relations recorded in Comparative Toxicogenomics Database

LINC01876 is affected by Aflatoxin B2 alpha [PMID 30157460].